Carnitine
Rattus norvegicus, Comparative Toxicogenomics Database, MeSH D002331

Carnitine results in decreased expression of protein:
- Acaca, Acacb, Fasn, Scd, Slc22a1, Slc22a2, Slc22a4, Srebf1 (PMID 25669660)
- Bax (PMID 29186614)
- Tnf (PMID 18629605)

Carnitine results in increased expression of protein:
- Casp3, Cpt2, Il18, Il1b, Nlrp3, Ppara, Pycard (PMID 25669660)
- Adipoq, Pparg, Slc2a4 (PMID 30256492)

Carnitine results in increased phosphorylation of protein:
- Akt1, Bcl2 (PMID 29186614)

Carnitine deficiency results in increased expression of mRNA:
- Slc22a5 (PMID 20303936)
- Tnf (PMID 18597074)

Carnitine deficiency results in increased activity of protein:
- Mpo (PMID 18597074)

Carnitine results in increased expression of:
- Nos3 (PMID 20123095)

Carnitine results in increased activity of protein:
- Ppara (PMID 19491382)

Carnitine results in increased expression of mRNA:
- Ptgis (PMID 19491382)

Carnitine affects the expression of protein:
- Slc22a5 (PMID 25669660)

Interactions in context:
- 2-(4-morpholinyl)-8-phenyl-4H-1-benzopyran-4-one inhibits the reaction [Carnitine results in increased phosphorylation of AKT1 protein] (PMID 29186614)
- 2-(4-morpholinyl)-8-phenyl-4H-1-benzopyran-4-one inhibits the reaction [Carnitine results in decreased expression of BAX protein] (PMID 29186614)
- Carnitine inhibits the reaction [Atrazine results in increased expression of BAX mRNA] (PMID 36282381)
- Carnitine inhibits the reaction [Methotrexate results in increased expression of BAX protein] (PMID 37312617)
- 2-(4-morpholinyl)-8-phenyl-4H-1-benzopyran-4-one inhibits the reaction [Carnitine results in increased phosphorylation of BCL2 protein] (PMID 29186614)
- Carnitine inhibits the reaction [Atrazine results in decreased expression of BCL2 mRNA] (PMID 36282381)
- Carnitine inhibits the reaction [Ifosfamide results in decreased expression of BCL2 mRNA] (PMID 23213347)
- Carnitine inhibits the reaction [Methotrexate results in decreased expression of BCL2 protein] (PMID 37312617)
- Carnitine inhibits the reaction [Gentamicins results in decreased expression of BCL2L1 protein] (PMID 19491382)
- Carnitine inhibits the reaction [Atrazine results in increased expression of CASP3 mRNA] (PMID 36282381)
- Carnitine inhibits the reaction [Gentamicins results in increased cleavage of CASP3 protein] (PMID 19491382)
- Carnitine inhibits the reaction [Ifosfamide results in increased expression of CASP3 mRNA] (PMID 23213347)
- Carnitine inhibits the reaction [Iohexol promotes the reaction [Glycerol results in increased expression of CASP3 mRNA]] (PMID 26562095)
- Carnitine inhibits the reaction [Methotrexate results in increased expression of CASP3 protein] (PMID 37312617)
- Carnitine inhibits the reaction [Ifosfamide results in increased expression of CASP9 mRNA] (PMID 23213347)
- Carnitine inhibits the reaction [Diethylnitrosamine results in decreased activity of CAT protein] (PMID 19294768)
- Carnitine inhibits the reaction [Doxorubicin results in decreased activity of CAT protein] (PMID 16889571)
- Carnitine inhibits the reaction [Ifosfamide results in decreased expression of CAT mRNA] (PMID 23213347)
- Carnitine inhibits the reaction [Sunitinib results in increased expression of CCN2 mRNA] (PMID 26581635)
- Carnitine inhibits the reaction [perfluorooctane sulfonic acid results in decreased expression of CDH1 protein] (PMID 28973641)
- Carnitine inhibits the reaction [perfluorooctane sulfonic acid results in increased expression of COL1A1 mRNA] (PMID 28973641)
- Carnitine inhibits the reaction [Sunitinib results in increased expression of COL1A1 mRNA] (PMID 26581635)
- [COL2A1 protein co-treated with Freund's Adjuvant] affects the abundance of Carnitine (PMID 24709313)
- Dexamethasone inhibits the reaction [[COL2A1 protein co-treated with Freund's Adjuvant] results in increased abundance of Carnitine] (PMID 24709313)
- [geniposide co-treated with phellodendrine co-treated with magnoflorine co-treated with Chlorogenic Acid co-treated with crocin co-treated with Flavonoids co-treated with Berberine Alkaloids] inhibits the reaction [[COL2A1 protein co-treated with Freund's Adjuvant] results in increased abundance of Carnitine] (PMID 24709313)
- huang-lien-chieh-tu-tang inhibits the reaction [[COL2A1 protein co-treated with Freund's Adjuvant] results in increased abundance of Carnitine] (PMID 24709313)
- valproyl-coenzyme A inhibits the reaction [CPT1A protein results in increased metabolism of Carnitine] (PMID 19854160)
- Carnitine inhibits the reaction [Sunitinib results in increased expression of CYBB mRNA] (PMID 26581635)
- Carnitine inhibits the reaction [Sunitinib results in increased expression of CYBB protein] (PMID 26581635)
- Carnitine inhibits the reaction [Atrazine results in decreased expression of CYP17A1 mRNA] (PMID 29710542)
- Carnitine promotes the reaction [Ethanol results in increased expression of CYP2E1 protein] (PMID 8130774)
- Carnitine inhibits the reaction [Doxorubicin results in decreased expression of FABP3 mRNA] (PMID 20470772)
- Carnitine inhibits the reaction [carbendazim results in decreased expression of FABP9 mRNA] (PMID 33965443)
- Carnitine inhibits the reaction [carbendazim results in decreased expression of FABP9 protein] (PMID 33965443)
- Carnitine inhibits the reaction [carbendazim results in decreased expression of FSHB protein] (PMID 33965443)
- Carnitine inhibits the reaction [Atrazine results in increased expression of GFAP protein] (PMID 36282381)
- Carnitine inhibits the reaction [Atrazine results in increased activity of GPT protein] (PMID 36282381)
- Carnitine inhibits the reaction [Ifosfamide results in decreased expression of GPX1 mRNA] (PMID 23213347)
- Carnitine inhibits the reaction [Methotrexate results in decreased expression of HMOX1 protein] (PMID 37312617)
- Carnitine inhibits the reaction [Cadmium Chloride results in increased expression of HSPA2 protein] (PMID 22359436)
- Carnitine inhibits the reaction [carbendazim results in decreased expression of IL10 protein] (PMID 33965443)
- Carnitine inhibits the reaction [Sunitinib results in decreased expression of IL10 mRNA] (PMID 26581635)
- Carnitine inhibits the reaction [Iohexol promotes the reaction [Glycerol results in increased expression of IL1B mRNA]] (PMID 26562095)
- Carnitine inhibits the reaction [Sunitinib results in increased expression of IL1B mRNA] (PMID 26581635)
- Carnitine inhibits the reaction [carbendazim results in increased expression of IL6 protein] (PMID 33965443)
- Carnitine inhibits the reaction [Methotrexate results in increased expression of IL6 protein] (PMID 37312617)
- Carnitine inhibits the reaction [Sunitinib results in increased expression of IL6 mRNA] (PMID 26581635)
- Carnitine inhibits the reaction [[Dietary Fats co-treated with Fructose] results in increased secretion of INS1 protein] (PMID 30256492)
- Carnitine inhibits the reaction [carbendazim results in decreased expression of LHB protein] (PMID 33965443)
- Carnitine inhibits the reaction [Sunitinib results in decreased expression of MMP9 mRNA] (PMID 26581635)
- Acetaminophen promotes the reaction [Carnitine deficiency results in increased activity of MPO protein] (PMID 18597074)
- [Carboplatin co-treated with Carnitine deficiency] results in increased expression of MPO protein (PMID 18852009)
- Carnitine inhibits the reaction [Stavudine results in decreased expression of MTTP mRNA] (PMID 18299183)
- Carnitine inhibits the reaction [Methotrexate results in decreased expression of NFE2L2 protein] (PMID 37312617)
- Carnitine inhibits the reaction [carbendazim results in increased expression of NOS2 protein] (PMID 33965443)
- Carnitine inhibits the reaction [Ifosfamide results in increased expression of NOS2 mRNA] (PMID 23213347)
- Carnitine inhibits the reaction [carbendazim results in decreased expression of OCLN protein] (PMID 33965443)
- [pirinixic acid results in increased activity of PPARA protein] promotes the reaction [SLC22A21 protein results in increased uptake of Carnitine] (PMID 19735737)
- PPARA protein promotes the reaction [Carnitine results in decreased susceptibility to Gentamicins] (PMID 19491382)
- Carnitine inhibits the reaction [[Dietary Fats co-treated with Fructose] results in decreased expression of PPARG protein] (PMID 30256492)
- Carnitine inhibits the reaction [Methotrexate results in decreased expression of PPARGC1A protein] (PMID 37312617)
- [Carnitine results in increased expression of PTGIS mRNA] which results in increased chemical synthesis of 6-Ketoprostaglandin F1 alpha (PMID 19491382)
- PTGIS protein results in increased susceptibility to Carnitine (PMID 19491382)
- Carnitine inhibits the reaction [carbendazim results in increased expression of RELA protein] (PMID 33965443)
- Carnitine inhibits the reaction [Methotrexate results in decreased expression of SIRT1 protein] (PMID 37312617)
- SLC22A21 protein results in increased uptake of Carnitine (PMID 19735737)
- 1-Methyl-4-phenylpyridinium inhibits the reaction [SLC22A5 protein results in increased uptake of Carnitine] (PMID 12644265)
- Carnitine inhibits the reaction [Cyclophosphamide results in decreased expression of SLC22A5 mRNA] (PMID 22701146)
- Carnitine inhibits the reaction [Cyclophosphamide results in decreased expression of SLC22A5 protein] (PMID 22701146)
- Carnitine inhibits the reaction [Doxorubicin results in decreased expression of SLC22A5 mRNA] (PMID 20470772)
- Carnitine inhibits the reaction [SLC22A5 protein results in increased uptake of Tetraethylammonium] (PMID 12644265)
- Dithioerythritol inhibits the reaction [Omeprazole inhibits the reaction [SLC22A5 protein results in increased transport of Carnitine]] (PMID 19041296)
- Ofloxacin inhibits the reaction [SLC22A5 protein results in increased uptake of Carnitine] (PMID 16928358)
- Omeprazole inhibits the reaction [SLC22A5 protein results in increased transport of Carnitine] (PMID 19041296)
- SLC22A5 protein results in increased transport of Carnitine (PMID 19041296)
- SLC22A5 protein results in increased uptake of Carnitine (PMID 12644265, 18762717, 18981167)
- Tetraethylammonium inhibits the reaction [SLC22A5 protein results in increased uptake of Carnitine] (PMID 12644265)
- Ampicillin inhibits the reaction [SLC25A20 protein results in increased transport of Carnitine] (PMID 18452908)
- Carnitine inhibits the reaction [Hydrogen Peroxide results in decreased activity of SLC25A20 protein] (PMID 23402788)
- Cefazolin inhibits the reaction [SLC25A20 protein results in increased transport of Carnitine] (PMID 18452908)
- Cefonicid inhibits the reaction [SLC25A20 protein results in increased transport of Carnitine] (PMID 18452908)
- Cephalothin inhibits the reaction [SLC25A20 protein results in increased transport of Carnitine] (PMID 18452908)
- Piperacillin inhibits the reaction [SLC25A20 protein results in increased transport of Carnitine] (PMID 18452908)
- SLC25A20 protein results in increased transport of Carnitine (PMID 18452908)
- Carnitine inhibits the reaction [[Dietary Fats co-treated with Fructose] results in decreased expression of SLC2A4 protein] (PMID 30256492)
- Carnitine inhibits the reaction [perfluorooctane sulfonic acid results in increased expression of SNAI1 protein] (PMID 28973641)
- Carnitine inhibits the reaction [Stavudine results in increased expression of SREBF1 mRNA] (PMID 18299183)
- Carnitine inhibits the reaction [carbendazim results in decreased expression of STAR mRNA] (PMID 33965443)
- Carnitine inhibits the reaction [carbendazim results in decreased expression of STAR protein] (PMID 33965443)
- Carnitine inhibits the reaction [Iohexol promotes the reaction [Glycerol results in increased expression of TGFB1 mRNA]] (PMID 26562095)
- Carnitine inhibits the reaction [perfluorooctane sulfonic acid results in increased expression of TGFB1 mRNA] (PMID 28973641)
- Carnitine inhibits the reaction [Sunitinib results in increased expression of TGFB1 mRNA] (PMID 26581635)
- Carnitine inhibits the reaction [Sunitinib results in increased expression of TIMP1 mRNA] (PMID 26581635)
- Carnitine inhibits the reaction [perfluorooctane sulfonic acid results in decreased expression of TJP1 protein] (PMID 28973641)
- Acetaminophen promotes the reaction [Carnitine deficiency results in increased expression of TNF mRNA] (PMID 18597074)
- [Carboplatin co-treated with Carnitine deficiency] results in increased expression of TNF protein (PMID 18852009)
- Carnitine inhibits the reaction [carbendazim results in increased expression of TNF protein] (PMID 33965443)
- Carnitine inhibits the reaction [Iohexol promotes the reaction [Glycerol results in increased expression of TNF mRNA]] (PMID 26562095)
- Carnitine inhibits the reaction [Iohexol promotes the reaction [Glycerol results in increased expression of TNF protein]] (PMID 26562095)
- Carnitine inhibits the reaction [Methotrexate results in increased expression of TNF protein] (PMID 37312617)
- Carnitine inhibits the reaction [perfluorooctane sulfonic acid results in increased expression of VIM protein] (PMID 28973641)

Effects on cell and tissue processes:
- Carnitine results in decreased adipose tissue development, in Adipose Tissue, White (PMID 25669660)
- 2-(4-morpholinyl)-8-phenyl-4H-1-benzopyran-4-one inhibits the reaction [Carnitine results in decreased apoptotic process], in Myocytes, Cardiac (PMID 29186614)
- Carnitine inhibits the reaction [amyloid beta-protein (1-42) results in increased apoptotic process], in Hippocampus, Neurons, Cells, Cultured (PMID 34164711)
- Carnitine inhibits the reaction [Methotrexate results in increased apoptotic process], in Kidney (PMID 37312617)
- Carnitine results in decreased apoptotic process, in Lymphocytes (PMID 18629605)
- Carnitine results in decreased apoptotic process, in Myocytes, Cardiac (PMID 29186614)
- [Aconitine affects carnitine metabolic process] which results in increased abundance of Carnitine, in Heart (PMID 33236894)
- [Amiodarone affects carnitine metabolic process] which results in increased abundance of Carnitine, in Liver (PMID 32084307)
- [Amiodarone affects carnitine metabolic process] which results in increased abundance of Carnitine, in Serum (PMID 32084307)
- [Cisplatin affects carnitine metabolic process] which results in decreased abundance of Carnitine, in Serum (PMID 35788046, 39182635)
- [colistinmethanesulfonic acid affects carnitine metabolic process] which affects the abundance of Carnitine, in Kidney (PMID 35189178)
- [esculentoside A affects carnitine metabolic process] which results in decreased abundance of Carnitine, in Plasma (PMID 33788351)
- [lenvatinib affects carnitine metabolic process] which results in decreased abundance of Carnitine, in Muscle, Skeletal (PMID 35788046)
- [Cisplatin affects carnitine transport] which results in increased export of Carnitine, in Urine (PMID 35788046)
- Carnitine results in increased cell population proliferation, in T-Lymphocytes (PMID 18629605)
- Carnitine inhibits the reaction [amyloid beta-protein (1-42) results in decreased cellular metabolic process], in Hippocampus, Neurons, Cells, Cultured (PMID 34164711)
- Carnitine inhibits the reaction [carbendazim results in decreased cellular metabolic process], in Epididymis, Spermatozoa (PMID 33965443)
- Carnitine inhibits the reaction [Atrazine results in increased cellular response to DNA damage stimulus], in Testis (PMID 29710542)
- Carnitine inhibits the reaction [[Dietary Fats co-treated with Fructose] results in decreased cholesterol homeostasis], in Blood (PMID 30256492)
- Carnitine inhibits the reaction [[[Dietary Fats co-treated with Fructose] results in decreased cholesterol homeostasis] which results in decreased abundance of Cholesterol, HDL], in Blood (PMID 30256492)
- Carnitine inhibits the reaction [[[Dietary Fats co-treated with Fructose] results in decreased cholesterol homeostasis] which results in increased abundance of Cholesterol], in Blood (PMID 30256492)
- Carnitine inhibits the reaction [[[Dietary Fats co-treated with Fructose] results in decreased cholesterol homeostasis] which results in increased abundance of Cholesterol, LDL], in Blood (PMID 30256492)
- Carnitine inhibits the reaction [Atrazine results in increased collagen fibril organization], in Liver (PMID 36282381)
- Carnitine inhibits the reaction [[Methotrexate affects creatinine metabolic process] which results in increased abundance of Creatinine], in Serum (PMID 37312617)
- Carnitine inhibits the reaction [[Atrazine results in increased detection of oxidative stress] which results in increased abundance of Malondialdehyde], in Serum (PMID 36282381)
- Carnitine inhibits the reaction [[Methotrexate results in increased detection of oxidative stress] which results in increased abundance of Malondialdehyde], in Kidney (PMID 37312617)
- Carnitine affects fatty acid beta-oxidation, in Liver (PMID 25669660)
- [nonylphenol affects fatty acid metabolic process] which affects the abundance of Carnitine, in Urine (PMID 29641977)
- [nonylphenol affects fatty acid metabolic process] which results in increased abundance of Carnitine, in Serum (PMID 29641977)
- [paclobutrazol affects fatty acid metabolic process] which results in decreased abundance of Carnitine, in Serum (PMID 35298131)
- Carnitine inhibits the reaction [[Dietary Fats co-treated with Fructose] results in decreased glucose homeostasis], in Blood (PMID 30256492)
- Carnitine inhibits the reaction [[[Dietary Fats co-treated with Fructose] results in decreased glucose homeostasis] which results in increased abundance of Blood Glucose], in Blood (PMID 30256492)
- Carnitine inhibits the reaction [Iohexol promotes the reaction [Glycerol results in decreased glutathione biosynthetic process]], in Kidney (PMID 26562095)
- Carnitine inhibits the reaction [Risperidone results in increased glutathione catabolic process], in Hepatocytes (PMID 27387968)
- Carnitine inhibits the reaction [[carbendazim affects glutathione metabolic process] which results in decreased abundance of Glutathione], in Testis (PMID 33965443)
- Carnitine inhibits the reaction [carbendazim results in decreased glutathione peroxidase activity], in Testis (PMID 33965443)
- Carnitine inhibits the reaction [Atrazine results in increased L-aspartate:2-oxoglutarate aminotransferase activity], in Serum (PMID 36282381)
- Carnitine inhibits the reaction [Atrazine results in increased leukocyte migration involved in inflammatory response], in Liver (PMID 36282381)
- Carnitine affects lipid biosynthetic process, in Liver (PMID 25669660)
- Carnitine inhibits the reaction [[Atrazine affects lipid catabolic process] which results in increased abundance of Malondialdehyde], in Serum (PMID 29710542)
- Carnitine inhibits the reaction [[carbendazim affects lipid catabolic process] which results in increased abundance of Malondialdehyde], in Testis (PMID 33965443)
- Carnitine inhibits the reaction [Iohexol promotes the reaction [Glycerol results in increased lipid catabolic process]], in Kidney (PMID 26562095)
- Carnitine results in decreased lipid droplet formation, in Liver (PMID 25669660)
- Carnitine affects lipid metabolic process, in Serum (PMID 25669660)
- Carnitine affects lipid metabolic process, in Liver (PMID 25669660)
- Carnitine affects lipid metabolic process, in Kidney (PMID 25669660)
- [Carnitine affects lipid metabolic process] which results in decreased abundance of Cholesterol, in Serum (PMID 25669660)
- [Carnitine affects lipid metabolic process] which results in decreased abundance of Cholesterol, in Liver (PMID 25669660)
- [Carnitine affects lipid metabolic process] which results in decreased abundance of Cholesterol, in Kidney (PMID 25669660)
- [Carnitine affects lipid metabolic process] which results in decreased abundance of Fatty Acids, Nonesterified, in Serum (PMID 25669660)
- [Carnitine affects lipid metabolic process] which results in decreased abundance of Triglycerides, in Serum (PMID 25669660)
- [Carnitine affects lipid metabolic process] which results in decreased abundance of Triglycerides, in Liver (PMID 25669660)
- [Carnitine affects lipid metabolic process] which results in decreased abundance of Triglycerides, in Kidney (PMID 25669660)
- Carnitine results in decreased membrane lipid catabolic process, in Lymphocytes (PMID 18629605)
- Carnitine results in decreased membrane lipid catabolic process, in Heart (PMID 20123095)
- [Sodium Fluoride affects metabolic process] which results in decreased abundance of Carnitine, in Serum (PMID 34089294)
- Carnitine inhibits the reaction [Risperidone results in increased mitochondrial depolarization], in Hepatocytes (PMID 27387968)
- Carnitine inhibits the reaction [amyloid beta-protein (1-42) affects mitochondrion organization], in Hippocampus, Neurons, Cells, Cultured, Mitochondria (PMID 34164711)
- Carnitine inhibits the reaction [Risperidone results in increased negative regulation of cell growth], in Hepatocytes (PMID 27387968)
- Carnitine inhibits the reaction [[Dietary Fats co-treated with Fructose] results in increased positive regulation of adipose tissue development], in Intra-Abdominal Fat (PMID 30256492)
- Carnitine inhibits the reaction [perfluorooctane sulfonic acid results in increased positive regulation of cell migration], in Kidney Tubules, Epithelial Cells, Cell Line (PMID 28973641)
- Carnitine inhibits the reaction [[[perfluorooctane sulfonic acid results in increased activity of SIRT1 protein] which results in decreased acetylation of and results in decreased activity of PPARG protein] which results in increased positive regulation of epithelial to mesenchymal transition], in Kidney Tubules, Epithelial Cells, Cell Line (PMID 28973641)
- Carnitine inhibits the reaction [perfluorooctane sulfonic acid results in increased positive regulation of epithelial to mesenchymal transition], in Kidney Tubules, Epithelial Cells, Cell Line (PMID 28973641)
- Carnitine inhibits the reaction [[Dietary Fats co-treated with Fructose] results in increased positive regulation of organ growth], in Liver (PMID 30256492)
- Carnitine inhibits the reaction [[Dietary Fats co-treated with Fructose] results in increased positive regulation of organ growth], in Heart (PMID 30256492)
- Carnitine inhibits the reaction [Risperidone results in increased positive regulation of reactive oxygen species biosynthetic process], in Hepatocytes (PMID 27387968)
- Carnitine results in increased reactive oxygen species metabolic process, in Serum (PMID 25669660)
- Carnitine results in increased reactive oxygen species metabolic process, in Liver (PMID 25669660)
- [Carnitine results in increased reactive oxygen species metabolic process] which results in increased abundance of Reactive Oxygen Species, in Serum (PMID 25669660)
- [Carnitine results in increased reactive oxygen species metabolic process] which results in increased abundance of Reactive Oxygen Species, in Liver (PMID 25669660)
- Carnitine affects regulation of blood pressure, in Cardiovascular System (PMID 20123095)
- Carnitine inhibits the reaction [Streptozocin promotes the reaction [Dobutamine results in increased regulation of heart rate]], in Heart (PMID 16423284)
- Carnitine inhibits the reaction [amyloid beta-protein (1-42) affects regulation of mitochondrial membrane potential], in Hippocampus, Neurons, Cells, Cultured, Mitochondria (PMID 34164711)
- Carnitine results in decreased response to oxidative stress, in Heart (PMID 20123095)
- Carnitine inhibits the reaction [carbendazim results in decreased spermatogenesis], in Epididymis, Spermatozoa (PMID 33965443)
- Carnitine inhibits the reaction [carbendazim results in decreased sperm motility], in Epididymis, Spermatozoa (PMID 33965443)
- Carnitine inhibits the reaction [Atrazine results in decreased superoxide dismutase activity], in Serum (PMID 36282381)
- Carnitine inhibits the reaction [carbendazim results in decreased superoxide dismutase activity], in Testis (PMID 33965443)
- Carnitine inhibits the reaction [Iohexol promotes the reaction [Glycerol results in decreased superoxide dismutase activity]], in Kidney (PMID 26562095)
- Carnitine inhibits the reaction [[Atrazine affects testosterone biosynthetic process] which results in decreased abundance of Testosterone], in Serum (PMID 29710542)
- Carnitine inhibits the reaction [[carbendazim affects testosterone biosynthetic process] which results in decreased abundance of Testosterone], in Serum (PMID 33965443)
- Carnitine inhibits the reaction [[carbendazim affects thyroid hormone metabolic process] which results in decreased abundance of Triiodothyronine], in Serum (PMID 33965443)
- Carnitine inhibits the reaction [[Dietary Fats co-treated with Fructose] results in decreased triglyceride homeostasis], in Blood (PMID 30256492)
- Carnitine inhibits the reaction [[[Dietary Fats co-treated with Fructose] results in decreased triglyceride homeostasis] which results in increased abundance of Triglycerides], in Blood (PMID 30256492)
- Carnitine inhibits the reaction [[Methotrexate affects urea metabolic process] which results in increased abundance of Urea], in Serum (PMID 37312617)
